Intracellular signaling involved in cardioprotective response stimulated by ischemic preconditioning (PreC) in cardiac cells
Recent Advances in Pharmacological and Non-Pharmacological Strategies of Cardioprotection. Afonso Caricati-Neto, et al. Int J Mol Sci. 2019 Aug;20(16):4002. PMC6720817, Figure 3

Intracellular signaling involved in cardioprotective response stimulated by ischemic preconditioning (PreC) in cardiac cells. This figure illustrates that PreC activates cellular survival pathways mediated by PI3K/Akt and increases cytosolic levels of NO in cardiac cells. NO activates intracellular signaling pathway mediated by GC/cGMP/PKG and stimulates the opening of mKATP by decreasing mitochondrial Ca2+ overload. These cellular responses attenuate cytosolic Ca2+ overload, reduce the formation of free radicals, prolonged opening of MPTP channels, and increase ATP production, attenuating excitation-contraction decoupling, and thus reducing the incidence of severe arrhythmias and cellular death. The arrows represent activation signal and “T” bars represent inhibition signal.

Automatic matches of the figure's words to Homo sapiens gene names (unchecked): SRC, EGFR, GSK3B, BAD, BAX
